ZNF691: pathway-derived functional interactions
Reactome functional interaction network. Organism: Homo sapiens.

- ZNF691 is acted on by [expression control] FOS, NFYA, NFYB, SP1.